robinin
Homo sapiens, Comparative Toxicogenomics Database, MeSH C005183

Robinin affects the activity of protein:
- ABCC1 (PMID 15796199)
